UDP-N-acetyl-alpha-D-glucosamine biosynthesis in Carboxydothermus hydrogenoformans (strain ATCC BAA-161 / DSM 6008 / Z-2901)

Class: Nucleotide-sugar biosynthesis

Sub-pathway: N-acetyl-alpha-D-glucosamine 1-phosphate from alpha-D-glucosamine 6-phosphate (route II)
Step 2 of 2: Bifunctional protein GlmU, gene glmU (CHY_0192), UniProt Q3AFM0, EC 2.7.7.23, 2.3.1.157
  alpha-D-glucosamine 1-phosphate + acetyl-CoA = N-acetyl-alpha-D-glucosamine 1-phosphate + CoA + H(+) [RHEA:13725]
  N-acetyl-alpha-D-glucosamine 1-phosphate + UTP + H(+) = UDP-N-acetyl-alpha-D-glucosamine + diphosphate [RHEA:13509]
  Cofactors: Mg(2+)
  Location: Cytoplasm
  Evidence for the pathway: by sequence model

Sub-pathway: UDP-N-acetyl-alpha-D-glucosamine from N-acetyl-alpha-D-glucosamine 1-phosphate
Step 1 of 1: Bifunctional protein GlmU, gene glmU (CHY_0192), UniProt Q3AFM0, EC 2.7.7.23, 2.3.1.157
  alpha-D-glucosamine 1-phosphate + acetyl-CoA = N-acetyl-alpha-D-glucosamine 1-phosphate + CoA + H(+) [RHEA:13725]
  N-acetyl-alpha-D-glucosamine 1-phosphate + UTP + H(+) = UDP-N-acetyl-alpha-D-glucosamine + diphosphate [RHEA:13509]
  Cofactors: Mg(2+)
  Location: Cytoplasm
  Evidence for the pathway: by sequence model
